Prognostic and therapeutic value of the Hippo pathway, RABL6A, and p53-MDM2 axes in sarcomas
Prognostic and therapeutic value of the Hippo pathway, RABL6A, and p53-MDM2 axes in sarcomas. Chandni Desai, et al. Oncotarget. 2021 Apr 13;12(8):740-755. PMC8057271, Figure 5

(A) Correlation-based network analysis showed statistically significant, positive correlations between RABL6A and p53, MDM2, and YAP. In addition, a statistically significant positive correlation was identified between TAZ and MDM2. (B) Model diagram depicting the relationship between the five biomarkers integrating the network analysis and previously identified functions of the proteins, with RABL6A serving as a potential link between YAP and TAZ and integrator of the p53-MDM2 axis.

Possible Homo sapiens genes, matched automatically to the figure's text: YY1AP1, MDM2, TP53
